BICD1: pathway-derived functional interactions
Reactome functional interaction network. Organism: Homo sapiens.

- BICD1 is acted on by [activation] RAB18, RAB3GAP1, RAB3GAP2.
- BICD1 is functionally linked, without direction, to [same complex, shared input] ACTR10, ACTR1A, CAPZA1, CAPZA2, CAPZA3, CAPZB, DCTN1, DCTN2, DCTN3, DCTN4, DCTN5, DCTN6, DYNC1H1, DYNC1I1, DYNC1I2, DYNC1LI1, DYNC1LI2, DYNLL1, DYNLL2, GALNT1, GALNT2, RAB6A.
- BICD1 is functionally linked, without direction, to [shared input] PAFAH1B1.